(R)-propane-1,2-diol:NAD+ oxidoreductase
KEGG reaction R03080

[Equation]
(R)-Propane-1,2-diol + NAD+ <=> (R)-Lactaldehyde + NADH + H+

[Compounds]
* NAD+ (C00003, C21H28N7O14P2)
* NADH (C00004, C21H29N7O14P2)
* H+ (C00080, H)
* (R)-Lactaldehyde (C00937, C3H6O2)
* (R)-Propane-1,2-diol (C02912, C3H8O2)

[Substrate-product pairs]
* NAD+ / NADH (RC00001)
* (R)-Lactaldehyde / (R)-Propane-1,2-diol (RC00099)

[Enzymes]
* lactaldehyde reductase (EC 1.1.1.77)

[Cross-references]
* RHEA: 23875
